GADL1 (Homo sapiens): relations recorded in Comparative Toxicogenomics Database
Pathway Commons computed the links between genes from records about chemicals. Many just mean that two genes share a chemical or a treatment in the cited papers.

GADL1 is affected by CGP 52608 [PMID 28238834]; S-(1,2-dichlorovinyl)-L-cysteine [PMID 35811015]; benzo[a]pyrene [PMID 27901495]; rotenone [PMID 29955902]; titanium dioxide [PMID 21439344].
GADL1 is in a complex with RORA.